Aerosols
Homo sapiens, Comparative Toxicogenomics Database, MeSH D000336

Aerosols results in increased expression of mRNA:
- ACTN1, ALDH3A1, CASP3, CASP8, CDH3, CDH4, CDSN, CERS2, CERS3, CHI3L1, CHST2, CLDN12, CLDN4, CLDN7, CSF2, CX3CL1, CYP2E1, CYP3A4, DEFB1, DSG2, EPB41L3, EPHX1, FES, FLG, FTL, G6PD, GLRX, HMOX2, IGSF5, IL1R2, IL33R, IL6ST, JUNB, KRT17, LCN2, MAP3K4, MAPK14, MAPK8, MBP, MGST1, MKI67, MMP1, MMP3, MMP9, MT2A, NCF2, NFE2L2, OXSR1, PDLIM1, PHLDA1, RASA1, SERPINA1, SERPINB2, SHROOM3, SLC22A2, SLC22A3, SULT1A1, TGFA, TGFB1, TIMP1, TIMP2, TJP1, TJP2, TJP3, XDH (PMID 29505817)
- ABCC1, ABCG2, AHRR, AKR1B10, AKR1C1, AKR1C2, AKR1C3, ALDH1A3, ATF3, CBR1, CCL20, CEBPB, CXCL14, CYP1A1, CYP1B1, DDIT3, DNAJB4, EGR1, FOS, FTH1, GCLC, GPX2, GSTA1, GSTT1, HIF1A, HMOX1, HSD11B1, IL1A, IL1B, IL24, MAFF, MAFG, MMP10, PLAU, PLAUR, PPP1R15A, S100A8, S100A9, SLC1A4, SLC3A2, SLC7A11, SLCO4A1, SQSTM1, TIPARP, UGT1A6, UGT1A8, VEGFA (PMID 29501877)
- AOX1, CYGB, GCLM, GPX3, GSR, HSPA1A, MSRA, NQO1, PRDX1, PRDX4, PRNP, PTGS2, PXDN, SELENOP, SOD2, SRXN1, TXNRD1 (PMID 29448087)
- CAV1, CCL2, CXCL8, IL6, NOD1 (PMID 33469865)

Aerosols results in decreased expression of mRNA:
- ADH7, ANXA9, AOX1, ATP2C1, B4GALNT2, CCL20, CCL26, CCL5, CD164, CD47, CDH1, CDK5R1, CDKN2D, CLDN1, CLDN17, COL1A1, COMT, CRNN, CXCL1, CXCL10, CXCL14, CXCL2, CYP2C9, CYP2S1, DSC1, DSC2, DSC3, DSG1, DSG3, F11R, GLRX2, GSTA4, HSPA1A, KRT1, KRT10, KRT13, KRT14, KRT16, KRT19, KRT2, KRT5, KRT76, LOXL1, LSP1, MGST2, MIR188, MIR99A, MT1X, NDUFS2, NOTCH1, NOTCH2, NOTCH3, NPTN, PPP2R2B, PRDX4, PTEN, ROBO1, SCAF4, SLC22A5, SLC40A1, SLCO4A1, SOD1, SOD2, STAT1, STAT3, STK25, TLR2, TLR5, VANGL2 (PMID 29505817)
- APOE, CAT, DHCR24, DUOX1, DUSP1, FOXM1, FTH1, GCLC, GPX4, GPX7, GSPT1, HMOX1, MGST3, OXR1, PDLIM1, PNKP, PRDX2, PRDX5, SCARA3, SIRT2, UCP2 (PMID 29448087)
- CCL2, CX3CL1, CYP2J2, CYP4B1, DCXR, FMO3, ID3, MAF, MMP1, NAT1, NFKBIA, SLC15A2, SLC22A4, SLCO3A1, SLCO4C1 (PMID 29501877)

Aerosols affects the expression of mRNA:
- AKR1B10, ALOX12, CBR1, CCN2, CCND1, CEBPB, CXCL5, CXCL8, CYP2J2, CYP3A5, JUN, MSRA, NAT1, NFKBIA, PCNA, PFKP, PRDX6, RPTOR, SLC1A4, SLC7A11, SYK, TXN, VEGFA (PMID 29505817)
- FTL (PMID 29501877)

Aerosols results in increased expression of protein:
- AKR1B10, CDKN1A, CXCL8, CYP1A1, CYP1B1, HMOX1, MMP1, SQSTM1, TIMP1, VEGFA (PMID 29501877)
- AKR1C2, CSF2, CSF3, FUCA1, GCLM, IL1A, NQO1, TNF, TXNRD1 (PMID 29505817)
- CAV1, RELA (PMID 33469865)
- SOD2 (PMID 29448087)

Aerosols results in decreased expression of protein:
- CCL5, CXCL1, CXCL10, IL6, TGFA (PMID 29505817)
- MT-CO1, GPX1, NDUFB8, SDHB, UQCRC2 (PMID 29448087)
- MT-CO2 (PMID 32783911)

Aerosols affects the expression of protein:
- CXCL8, IL1B, VEGFA (PMID 29505817)
- SOD1 (PMID 29448087)

Aerosols results in decreased secretion of protein:
- MMP10, MMP13, MUC5AC (PMID 30959092)

Interactions in context:
- CAV protein promotes the reaction [Aerosols results in increased expression of CCL2 protein] (PMID 33469865)
- CAV protein promotes the reaction [Aerosols results in increased expression of CXCL8 protein] (PMID 33469865)
- CAV protein promotes the reaction [Aerosols results in increased expression of IL6 protein] (PMID 33469865)
- Aerosols results in increased expression of and results in increased secretion of CCL2 protein (PMID 33469865)
- Aerosols results in increased expression of and results in increased secretion of CXCL8 protein (PMID 33469865)
- Aerosols results in increased expression of and results in increased secretion of IL6 protein (PMID 33469865)
- [Aerosols co-treated with Nicotine] results in increased expression of NFKB2 mRNA (PMID 33469865)
- Aerosols results in increased expression of and affects the localization of NOD1 protein (PMID 33469865)
- [Aerosols co-treated with Nicotine] results in increased expression of TLR4 mRNA (PMID 33469865)
- Aerosols results in increased expression of and affects the localization of TLR4 protein (PMID 33469865)

Effects on cell and tissue processes:
- Aerosols results in decreased ATP synthesis coupled electron transport, in Bronchi, Epithelial Cells, Cell Line, Transformed, Mitochondria (PMID 32783911)
- Aerosols results in decreased establishment or maintenance of transmembrane electrochemical gradient, in Bronchi, Epithelial Cells, Cell Line, Transformed, Mitochondria (PMID 32783911)
- [Aerosols results in decreased establishment or maintenance of transmembrane electrochemical gradient] which results in increased transport of Protons, in Bronchi, Epithelial Cells, Cell Line, Transformed, Mitochondria (PMID 32783911)
- Aerosols affects membrane raft organization, in A549 Cells, Membrane Microdomains (PMID 33469865)
- [Aerosols affects membrane raft organization] which results in decreased abundance of Cholesterol Esters, in A549 Cells, Membrane Microdomains (PMID 33469865)
- [Aerosols affects membrane raft organization] which results in decreased abundance of Diglycerides, in A549 Cells, Membrane Microdomains (PMID 33469865)
- [Aerosols affects membrane raft organization] which results in decreased abundance of Lysophosphatidylcholines, in A549 Cells, Membrane Microdomains (PMID 33469865)
- [Aerosols affects membrane raft organization] which results in decreased abundance of Phosphatidylcholines, in A549 Cells, Membrane Microdomains (PMID 33469865)
- [Aerosols affects membrane raft organization] which results in decreased abundance of Phosphatidylglycerols, in A549 Cells, Membrane Microdomains (PMID 33469865)
- [Aerosols affects membrane raft organization] which results in decreased abundance of Phosphatidylserines, in A549 Cells, Membrane Microdomains (PMID 33469865)
- [Aerosols affects membrane raft organization] which results in decreased abundance of Sphingomyelins, in A549 Cells, Membrane Microdomains (PMID 33469865)
- [Aerosols affects membrane raft organization] which results in decreased abundance of Triglycerides, in A549 Cells, Membrane Microdomains (PMID 33469865)
- [Aerosols affects membrane raft organization] which results in increased abundance of Phosphatidylcholines, in A549 Cells, Membrane Microdomains (PMID 33469865)
- [Aerosols affects membrane raft organization] which results in increased abundance of phosphatidylethanolamine, in A549 Cells, Membrane Microdomains (PMID 33469865)
- [Aerosols affects membrane raft organization] which results in increased abundance of Phosphatidylserines, in A549 Cells, Membrane Microdomains (PMID 33469865)
- [Aerosols affects membrane raft organization] which results in increased abundance of Sphingomyelins, in A549 Cells, Membrane Microdomains (PMID 33469865)
- [Aerosols affects membrane raft organization] which results in increased abundance of Triglycerides, in A549 Cells, Membrane Microdomains (PMID 33469865)
- [Aerosols co-treated with Nicotine] affects membrane raft organization, in A549 Cells, Membrane Microdomains (PMID 33469865)
- [[Aerosols co-treated with Nicotine] affects membrane raft organization] which results in increased abundance of Lysophosphatidylcholines, in A549 Cells, Membrane Microdomains (PMID 33469865)
- Nicotine affects the reaction [Aerosols affects membrane raft organization], in A549 Cells, Membrane Microdomains (PMID 33469865)
- Nicotine affects the reaction [[Aerosols affects membrane raft organization] which results in decreased abundance of Triglycerides], in A549 Cells, Membrane Microdomains (PMID 33469865)
- Nicotine affects the reaction [[Aerosols affects membrane raft organization] which results in increased abundance of Phosphatidylserines], in A549 Cells, Membrane Microdomains (PMID 33469865)
- Nicotine inhibits the reaction [Aerosols affects membrane raft organization], in A549 Cells, Membrane Microdomains (PMID 33469865)
- Nicotine inhibits the reaction [[Aerosols affects membrane raft organization] which results in decreased abundance of Cholesterol Esters], in A549 Cells, Membrane Microdomains (PMID 33469865)
- Nicotine inhibits the reaction [[Aerosols affects membrane raft organization] which results in decreased abundance of Diglycerides], in A549 Cells, Membrane Microdomains (PMID 33469865)
- Nicotine inhibits the reaction [[Aerosols affects membrane raft organization] which results in decreased abundance of Lysophosphatidylcholines], in A549 Cells, Membrane Microdomains (PMID 33469865)
- Nicotine inhibits the reaction [[Aerosols affects membrane raft organization] which results in decreased abundance of Phosphatidylcholines], in A549 Cells, Membrane Microdomains (PMID 33469865)
- Nicotine inhibits the reaction [[Aerosols affects membrane raft organization] which results in decreased abundance of Phosphatidylglycerols], in A549 Cells, Membrane Microdomains (PMID 33469865)
- Nicotine inhibits the reaction [[Aerosols affects membrane raft organization] which results in decreased abundance of Phosphatidylserines], in A549 Cells, Membrane Microdomains (PMID 33469865)
- Nicotine inhibits the reaction [[Aerosols affects membrane raft organization] which results in decreased abundance of Triglycerides], in A549 Cells, Membrane Microdomains (PMID 33469865)
- Nicotine promotes the reaction [Aerosols affects membrane raft organization], in A549 Cells, Membrane Microdomains (PMID 33469865)
- Nicotine promotes the reaction [[Aerosols affects membrane raft organization] which results in decreased abundance of Sphingomyelins], in A549 Cells, Membrane Microdomains (PMID 33469865)
- Nicotine promotes the reaction [[Aerosols affects membrane raft organization] which results in decreased abundance of Triglycerides], in A549 Cells, Membrane Microdomains (PMID 33469865)
- Nicotine promotes the reaction [[Aerosols affects membrane raft organization] which results in increased abundance of Phosphatidylcholines], in A549 Cells, Membrane Microdomains (PMID 33469865)
- Nicotine promotes the reaction [[Aerosols affects membrane raft organization] which results in increased abundance of phosphatidylethanolamine], in A549 Cells, Membrane Microdomains (PMID 33469865)
- Nicotine promotes the reaction [[Aerosols affects membrane raft organization] which results in increased abundance of Sphingomyelins], in A549 Cells, Membrane Microdomains (PMID 33469865)
- Nicotine promotes the reaction [[Aerosols affects membrane raft organization] which results in increased abundance of Triglycerides], in A549 Cells, Membrane Microdomains (PMID 33469865)
- Aerosols results in increased negative regulation of cell population proliferation, in A549 Cells (PMID 33469865)
- Aerosols results in increased negative regulation of cellular respiration, in Bronchi, Epithelial Cells, Cell Line, Transformed (PMID 32783911)
- Aerosols results in increased negative regulation of mitochondrial ATP synthesis coupled electron transport, in Bronchi, Epithelial Cells, Cell Line (PMID 29448087)
- [Aerosols results in increased negative regulation of mitochondrial ATP synthesis coupled electron transport] which results in decreased abundance of Adenosine Triphosphate, in Bronchi, Epithelial Cells, Cell Line (PMID 29448087)
- Aerosols results in increased positive regulation of inflammatory response, in A549 Cells (PMID 33469865)
- CAV protein promotes the reaction [Aerosols results in increased positive regulation of inflammatory response], in A549 Cells (PMID 33469865)
- Aerosols results in increased positive regulation of superoxide anion generation, in Bronchi, Epithelial Cells, Cell Line, Mitochondria (PMID 29448087)
- [Aerosols co-treated with Nicotine] results in increased protein localization to membrane raft, in A549 Cells, Membrane Microdomains (PMID 33469865)
- [[Aerosols co-treated with Nicotine] results in increased protein localization to membrane raft] which affects the localization of ABCD3 protein, in A549 Cells, Membrane Microdomains (PMID 33469865)
- [[Aerosols co-treated with Nicotine] results in increased protein localization to membrane raft] which affects the localization of CBX5 protein, in A549 Cells, Membrane Microdomains (PMID 33469865)
- [[Aerosols co-treated with Nicotine] results in increased protein localization to membrane raft] which affects the localization of DSG2 protein, in A549 Cells, Membrane Microdomains (PMID 33469865)
- [[Aerosols co-treated with Nicotine] results in increased protein localization to membrane raft] which affects the localization of FLOT1 protein, in A549 Cells, Membrane Microdomains (PMID 33469865)
- [[Aerosols co-treated with Nicotine] results in increased protein localization to membrane raft] which affects the localization of GNAI3 protein, in A549 Cells, Membrane Microdomains (PMID 33469865)
- [[Aerosols co-treated with Nicotine] results in increased protein localization to membrane raft] which affects the localization of GPRC5A protein, in A549 Cells, Membrane Microdomains (PMID 33469865)
- [[Aerosols co-treated with Nicotine] results in increased protein localization to membrane raft] which affects the localization of IMMT protein, in A549 Cells, Membrane Microdomains (PMID 33469865)
- [[Aerosols co-treated with Nicotine] results in increased protein localization to membrane raft] which affects the localization of MBOAT7 protein, in A549 Cells, Membrane Microdomains (PMID 33469865)
- [[Aerosols co-treated with Nicotine] results in increased protein localization to membrane raft] which affects the localization of MPRIP protein, in A549 Cells, Membrane Microdomains (PMID 33469865)
- [[Aerosols co-treated with Nicotine] results in increased protein localization to membrane raft] which affects the localization of MTCH2 protein, in A549 Cells, Membrane Microdomains (PMID 33469865)
- [[Aerosols co-treated with Nicotine] results in increased protein localization to membrane raft] which affects the localization of MYO1B protein, in A549 Cells, Membrane Microdomains (PMID 33469865)
- [[Aerosols co-treated with Nicotine] results in increased protein localization to membrane raft] which affects the localization of MYO1C protein, in A549 Cells, Membrane Microdomains (PMID 33469865)
- [[Aerosols co-treated with Nicotine] results in increased protein localization to membrane raft] which affects the localization of SAFB2 protein, in A549 Cells, Membrane Microdomains (PMID 33469865)
- [[Aerosols co-treated with Nicotine] results in increased protein localization to membrane raft] which affects the localization of SLC12A2 protein, in A549 Cells, Membrane Microdomains (PMID 33469865)
- [[Aerosols co-treated with Nicotine] results in increased protein localization to membrane raft] which affects the localization of SNRPD2 protein, in A549 Cells, Membrane Microdomains (PMID 33469865)
- [[Aerosols co-treated with Nicotine] results in increased protein localization to membrane raft] which affects the localization of SPTBN1 protein, in A549 Cells, Membrane Microdomains (PMID 33469865)
- [[Aerosols co-treated with Nicotine] results in increased protein localization to membrane raft] which affects the localization of SRC protein, in A549 Cells, Membrane Microdomains (PMID 33469865)
- [[Aerosols co-treated with Nicotine] results in increased protein localization to membrane raft] which affects the localization of SRSF9 protein, in A549 Cells, Membrane Microdomains (PMID 33469865)
- [[Aerosols co-treated with Nicotine] results in increased protein localization to membrane raft] which affects the localization of UQCRC1 protein, in A549 Cells, Membrane Microdomains (PMID 33469865)
- [[Aerosols co-treated with Nicotine] results in increased protein localization to membrane raft] which affects the localization of UQCRC2 protein, in A549 Cells, Membrane Microdomains (PMID 33469865)
- Aerosols results in decreased protein localization to membrane raft, in A549 Cells, Membrane Microdomains (PMID 33469865)
- [Aerosols results in decreased protein localization to membrane raft] which affects the localization of KRT78 protein, in A549 Cells, Membrane Microdomains (PMID 33469865)
- Aerosols results in increased protein localization to membrane raft, in A549 Cells, Membrane Microdomains (PMID 33469865)
- [Aerosols results in increased protein localization to membrane raft] which affects the localization of ACTN4 protein, in A549 Cells, Membrane Microdomains (PMID 33469865)
- [Aerosols results in increased protein localization to membrane raft] which affects the localization of CD59 protein, in A549 Cells, Membrane Microdomains (PMID 33469865)
- [Aerosols results in increased protein localization to membrane raft] which affects the localization of CNTN1 protein, in A549 Cells, Membrane Microdomains (PMID 33469865)
- [Aerosols results in increased protein localization to membrane raft] which affects the localization of JUP protein, in A549 Cells, Membrane Microdomains (PMID 33469865)
- [Aerosols results in increased protein localization to membrane raft] which affects the localization of MYADM protein, in A549 Cells, Membrane Microdomains (PMID 33469865)
- [Aerosols results in increased protein localization to membrane raft] which affects the localization of NOD1 protein, in A549 Cells, Membrane Microdomains (PMID 33469865)
- [Aerosols results in increased protein localization to membrane raft] which affects the localization of SPTAN1 protein, in A549 Cells, Membrane Microdomains (PMID 33469865)
- [Aerosols results in increased protein localization to membrane raft] which affects the localization of TLR4 protein, in A549 Cells, Membrane Microdomains (PMID 33469865)
